Lyn: innate immunity interactions
Curated in InnateDB. Organism: Mus musculus.

- BTK physically interacts with Lyn (physical interaction). coimmunoprecipitation, fibroblast, kidney, PMID 15007095
- CLEC9A interacts with Lyn (physical association). pull down, macrophage, ascites, PMID 18408006
- Complex of 3 interactors (physical association). anti bait coimmunoprecipitation, B cell, PMID 23509253
- Complex of 3 interactors (physical association). pull down, B cell, spleen, PMID 10748054
- Complex of 3 interactors (physical association). pull down, lymphocyte, bone marrow cell line, PMID 9573010
- Complex of 4 interactors (physical association). anti bait coimmunoprecipitation, macrophage, bone marrow, PMID 19687229
- FCRL5 interacts with Lyn (physical association). anti tag coimmunoprecipitation, B cell, B-cell lymphoma cell, PMID 23509253
- Gab2 interacts with Lyn (physical association). anti bait coimmunoprecipitation, PMID 19171907; anti bait coimmunoprecipitation, pro-B cell, peripheral blood, PMID 21636860
- Lyn interacts with Cd22 (physical association). coimmunoprecipitation, B cell, B-cell lymphoma cell, PMID 19150402; anti bait coimmunoprecipitation, B cell, B-lymphoma cell line, PMID 10228003
- Lyn interacts with Clec7a (physical association). pull down, macrophage, ascites, PMID 18408006
- Lyn interacts with Epor (physical association). anti bait coimmunoprecipitation, lymphocyte, bone marrow cell line, PMID 9573010; pull down, lymphocyte, bone marrow cell line, PMID 9573010; far western blotting, lymphocyte, bone marrow cell line, PMID 9573010
- Lyn interacts with Jak2 (physical association). far western blotting, lymphocyte, bone marrow cell line, PMID 9573010
- Lyn interacts with Lilrb3 (physical association). coimmunoprecipitation, macrophage, bone marrow, PMID 19687229
- Lyn physically interacts with Crebbp (physical interaction). two hybrid, PMID 16920712; coimmunoprecipitation, erythroleukemia cell line, PMID 16920712
- Lyn physically interacts with Syk (physical interaction). gst pull down, B cell, B-lymphoma cell line, PMID 7797565; coimmunoprecipitation, B cell, B-cell lymphoma cell, PMID 7797565
- Phosphorylation of Lyn by PTPRC (dephosphorylation; PTPRC as enzyme, Lyn as enzyme target). dephosphorylation reaction, mononuclear cell, bone marrow, PMID 11201744
- Phosphorylation of Crebbp by Lyn (phosphorylation; Lyn as enzyme, Crebbp as enzyme target). in-gel kinase assay, fibroblast, kidney, PMID 16920712
- Phosphorylation of Epor by Lyn (phosphorylation reaction; Lyn as enzyme, Epor as enzyme target). protein kinase assay, lymphocyte, bone marrow cell line, PMID 9573010
- Phosphorylation of Jak2 by Lyn (phosphorylation; Lyn as enzyme, Jak2 as enzyme target). protein kinase assay, fibroblast, kidney, PMID 15007095
- Phosphorylation of WAS by Lyn (phosphorylation; WAS as enzyme target, Lyn as enzyme). protein kinase assay, basophil, basophilic leukemia cell line, PMID 9742969
- Phosphorylation of BTK by Lyn (phosphorylation; BTK as enzyme target, Lyn as enzyme). protein kinase assay, fibroblast, kidney, PMID 15007095
- WAS physically interacts with Lyn (physical interaction). anti tag coimmunoprecipitation, basophil, basophilic leukemia cell line, PMID 9742969